Organism: Sus scrofa
Specific function: Stimulates the adrenal glands to release cortisol.Anorexigenic peptide. Increases the pigmentation of skin by increasing melanin production in melanocytes.Increases the pigmentation of skin by increasing melanin production in melanocytes.Endogenous orexigenic opiate.Endogenous opiate.
Domains: ACTH_domain (PF00976), NPP (PF08384), Op_neuropeptide (PF08035)

## Pathways
Adipocytokine signaling pathway (map04920); Aldosterone synthesis and secretion (map04925); cAMP signaling pathway (map04024); Cortisol synthesis and secretion (map04927); Cushing syndrome (map04934); Estrogen signaling pathway (map04915); Melanogenesis (map04916); Neuroactive ligand-receptor interaction (map04080)

## Gene Ontology
Biological process: neuropeptide signaling pathway; cortisol secretion; regulation of corticosterone secretion
Cellular component: extracellular space; secretory granule
Molecular function: G protein-coupled receptor binding; hormone activity

## References
PMID 3753882, PMID 6196724, PMID 7958386, PMID 6547437, PMID 4369114, PMID 2174774, PMID 13451616, PMID 5543613, PMID 4673865, PMID 13348631, PMID 1207728, PMID 1007884

Protein: Pro-opiomelanocortin (gene POMC, UniProt P01192, HMDBP12757); also called POMC, Corticotropin-lipotropin